Enzyme: SAT4
Species: Saccharomyces cerevisiae
Database: iPTMnet
Note: the organism is that of the substrates

Substrates (phosphorylation sites) (2):
- HBT1 (Hbt1p): S41 (PhosphoGRID); PMID 19779198, 19795423, 19823750, 21177495
- YAR009C (truncated gag-pol fusion protein): S445 (PhosphoGRID); PMID 17330950, 19779198, 21177495
